Pathway figure: Summary of the common pathways underlying neurodegenerative diseases and cancer that are mediated by miRNAs
Paper: Cancer and neurodegenerative disorders: pathogenic convergence through microRNA regulation. Liqin Du, et al. J Mol Cell Biol. 2011 Jun;3(3):176-180. PMC3104012, Figure 1
Text mining of the figure suggests these Homo sapiens genes: MIR421, NAV3, ATM, PITX3, BACE1, CDK6, APP, DNMT3A, DNMT3B, MCL1, BCL2L2, FSCN1, PTEN, MYC, CASP3, BRMS1

Caption: Summary of the common pathways underlying neurodegenerative diseases and cancer that are mediated by miRNAs. An individual miRNA can be involved in the development of both diseases by two mechanisms. A miRNA can target a gene that represents a common cellular pathway that leads to neurodegeneration and uncontrolled tumor cell growth. An individual miRNA can play roles in controlling both neurodegeneration and tumorigenesis by targeting disparate pathways that are specific for each pathogenic process. ‘?’ indicates that direct targets have not been validated.
